Data on one enzyme class from the literature (BRENDA)

Natural substrates and products:
- ATP + phenol + H2O -> AMP + phenyl phosphate + phosphate; Thauera aromatica, Thauera aromatica K172, Desulfatiglans anilini, Desulfatiglans anilini DSM 4660, Geobacter metallireducens, Geobacter metallireducens GS-15, Thauera aromatica DSM 6984 [Ding 2007, Xie 2018, Schleinitz 2009, Breinig 2000, Narmandakh 2006]
- ATP + phenol + H2O -> AMP + phenyl phosphate + phosphate (the enzyme catalyses the first step in an anaerobic phenol degradation pathway); Thauera aromatica, Thauera aromatica K172 [Schmeling 2004]

Substrates and products:
- ATP + phenol + H2O -> AMP + phenyl phosphate + phosphate; Thauera aromatica, Thauera aromatica K172 [Schmeling 2004]
- ATP + phenol + H2O -> AMP + phenyl phosphate + phosphate (during catalysis a diphosphoryl group is transferred from ATP to a histidine residue (His569) in one of the subunits of the enzyme, from which phosphate is cleaved to render the reaction unidirectional. The remaining histidine phosphate subsequently serves as the actual phosphorylation agent); Thauera aromatica, Thauera aromatica DSM 6984 [Narmandakh 2006]

Metals and ions:
- K+ (the standard enzyme assay mixture contains 2 mM MgCl2, 2 mM MnCl2 and 2 mM KCl); Desulfatiglans anilini [Xie 2018]
- Mg2+ (required); Thauera aromatica [Schmeling 2004, Narmandakh 2006]
- Mg2+ (the standard enzyme assay mixture contains 2 mM MgCl2, 2 mM MnCl2 and 2 mM KCl); Desulfatiglans anilini [Xie 2018]
- Mn2+ (the standard enzyme assay mixture contains 2 mM MgCl2, 2 mM MnCl2 and 2 mM KCl); Desulfatiglans anilini [Xie 2018]

Function:
- physiological function (the enzyme catalyses the first step in an anaerobic phenol degradation pathway); Thauera aromatica [Schmeling 2004]
- physiological function (the enzyme catalyzes the first step in the anaerobic phenol degradation pathway); Desulfatiglans anilini [Xie 2018]
- physiological function (the enzyme is involved in phenol degradation); Geobacter metallireducens [Schleinitz 2009]
- physiological function (the enzyme is involved in the anaerobic metabolism of catechol); Thauera aromatica [Ding 2007]

Expression:
- up-regulated (induced during growth on phenol); Geobacter metallireducens [Schleinitz 2009]
- up-regulated (induction during growth on phenol. No activity is measured with cell free extracts of benzoate grown cells); Desulfatiglans anilini [Xie 2018]

Subunits:
- trimer; Desulfatiglans anilini [Xie 2018]
- trimer (the enzyme consists of three proteins: protein 1 (70 kDa) resembles the central part of classical phosphoenolpyruvate synthase which contains a conserved histidine residue. It catalyzes the exchange of free [14C]phenol and the phenol moiety of phenylphosphate but not the phosphorylation of phenol. Phosphorylation of phenol requires protein 1, MgATP, and another protein, protein 2 (40 kDa), which resembles the N-terminal part of phosphoenolpyruvate synthase. The phosphoryl group in phenylphosphate is derived from the beta-phosphate group of ATP. The free energy of ATP hydrolysis obviously favors the trapping of phenol, even at a low ambient substrate concentration. The reaction is stimulated severalfold by another protein, protein 3 (24 kDa), which contains two cystathionine-beta-synthase domains of unknown function but does not show significant overall similarity to known proteins); Thauera aromatica [Schmeling 2004]
- trimer (the enzyme is composed of three subunits); Thauera aromatica [Ding 2007]

Cloning:
- overproduced in Escherichia coli; Thauera aromatica [Schmeling 2004]

Enzyme: EC 2.7.1.238: phenol phosphorylase.
KEGG pathways: Aminobenzoate degradation; Microbial metabolism in diverse environments
MetaCyc pathways: phenol degradation II (anaerobic)
Protein:
- Desulfatiglans anilini, Desulfatiglans anilini DSM 4660, Geobacter metallireducens, Geobacter metallireducens GS-15 [Xie 2018, Schleinitz 2009]
- A0A2R4BQP5, A0A2R4BQP1 (A0A2R4BQP5: pPhenylphosphate synthase subunit C, A0A2R4BQP1: phenylphosphate synthase subunit A); Thauera aromatica, Thauera aromatica DSM 6984 [Narmandakh 2006]
- A0A2R4BQP5, A0A2R4BQP1 (A0A2R4BQP5: phenylphosphate synthase subunit C, A0A2R4BQP1: phenylphosphate synthase subunit A); Thauera aromatica, Thauera aromatica K172 [Ding 2007, Breinig 2000, Schmeling 2004]
Names used:
- phenylphosphate synthase; Geobacter metallireducens, Thauera aromatica [Schleinitz 2009, Narmandakh 2006]
- PpsABC; Geobacter metallireducens [Schleinitz 2009]

References:
[Ding 2007] Ding, B.; Schmeling, S.; Fuchs, G. Anaerobic metabolism of catechol by the denitrifying bacterium Thauera aromatica - a result of promiscuous enzymes and regulators? (2007), J. Bacteriol., 190, 1620-1630.
[Xie 2018] Xie, X.; Müller, N. Enzymes involved in the anaerobic degradation of phenol by the sulfate-reducing bacterium Desulfatiglans anilini (2018), BMC Microbiol., 18, 93 .
[Schleinitz 2009] Schleinitz, K.M.; Schmeling, S.; Jehmlich, N.; von Bergen, M.; Harms, H.; Kleinsteuber, S.; Vogt, C.; Fuchs, G. Phenol degradation in the strictly anaerobic iron-reducing bacterium Geobacter metallireducens GS-15 (2009), Appl. Environ. Microbiol., 75, 3912-3919 .
[Breinig 2000] Breinig, S.; Schiltz, E.; Fuchs, G. Genes involved in anaerobic metabolism of phenol in the bacterium Thauera aromatica (2000), J. Bacteriol., 182, 5849-5863 .
[Schmeling 2004] Schmeling, S.; Narmandakh, A.; Schmitt, O.; Gadon, N.; Schuehle, K.; Fuchs, G. Phenylphosphate synthase a new phosphotransferase catalyzing the first step in anaerobic phenol metabolism in Thauera aromatica (2004), J. Bacteriol., 186, 8044-8057 .
[Narmandakh 2006] Narmandakh, A.; Gadon, N.; Drepper, F.; Knapp, B.; Haehnel, W.; Fuchs, G. Phosphorylation of phenol by phenylphosphate synthase role of histidine phosphate in catalysis (2006), J. Bacteriol., 188, 7815-7822 .